# Kaempferide
KEGG compound C10098
Also called: Kempferide; Kaempferol 4'-methyl ether

Properties
- Formula: C16H12O6
- Exact mass: 300.0634
- Mol weight: 300.26

Reactions
- Kaempferol + S-Adenosyl-L-methionine <=> Kaempferide + S-Adenosyl-L-homocysteine (R06807, EC 2.1.1.155)

Pathways
- Flavone and flavonol biosynthesis (map00944)

Classification
- Lipids > PK  Polyketides > PK12 Flavonoids > PK1211 Flavones and Flavonols
- Phytochemical compounds > Flavonoids > Flavonoids > Flavonols

Cross-references
- CAS: 491-54-3
- PubChem: 12284
- LIPIDMAPS: LMPK12110563
- KNApSAcK: C00001060
- NIKKAJI: J13.293D
